# LysE Superfamily (Transporter Classification Database)

Tsu, Brian V.; Saier, Milton H. (2015). The LysE Superfamily of Transport Proteins Involved in Cell Physiology and Pathogenesis. PloS One 10 (10). doi:10.1371/journal.pone.0137184. ISSN 1932-6203. PMC 4608589. PMID 26474485. Vrljic M, Garg J, Bellmann A, Wachi S, Freudl R, Malecki MJ, Sahm H, Kozina VJ, Eggeling L, Saier MH Jr (1999). The LysE superfamily: topology of the lysine exporter LysE of Corynebacterium glutamicum, a paradyme for a novel superfamily of transmembrane solute translocators. J Mol Microbiol Biotechnol. 1999;1:327-36.
2.A.75 - The L-Lysine Exporter (LysE) Family
2.A.76 - The Resistance to Homoserine/Threonine (RhtB) Family
2.A.77 - The Cadmium Resistance (CadD) Family
2.A.95 - The 6 TMS Neutral Amino Acid Transporter (NAAT) Family
2.A.106 - The Ca2+:H+ Antiporter-2 (CaCA2) Family
2.A.107 - The MntP Mn2+ exporter (MntP) Family
2.A.108 - The Iron/Lead Transporter (ILT) Family
2.A.113 - The Nickel/cobalt Transporter (NicO) Family
2.A.116 - The Peptidoglycolipid Addressing Protein (GAP) Family
2.A.131 - The Aminobenzyl Carbon-arsenic Defining Exporter (ABCDE) Family